arylsulfatase G
KEGG ortholog K12381
Symbol: ARSG
EC: 3.1.6.-

Pathways:
  Lysosome (map04142)

Functional classification:
  Enzymes > 3. Hydrolases > 3.1  Acting on ester bonds > 3.1.6  Sulfuric-ester hydrolases > 3.1.6.-

Genes in model organisms:
  Homo sapiens (human): ARSG
  Mus musculus (house mouse): Arsg
  Rattus norvegicus (rat): Arsg
  Danio rerio (zebrafish): arsg

Cross-references:
  GO: 0004065

References:
  Frese MA et al. Arylsulfatase G, a novel lysosomal sulfatase. J Biol Chem 283:11388-95 (2008) doi:10.1074/jbc.M709917200
